# Thalamus
Organism: Homo sapiens
Source: UniProt tissue, tissue

Members (111):
- ADAM23, AKR1C3, ANP32A, APLN, ARID3A, ATN1, ATXN2, AZIN2, BMAL2, CACNA1A, CACNA1D, CACNA1G, CALCB, CDH13, CGNL1, CHST8, CLPB, CNTN5, CNTN6, CSMD3, CWF19L1, DAO, DCANP1, DNAJB6, DRD4, DSCAML1, ECEL1, EZR, FRAS1, FTSJ1, GABBR2, GPER1, GPR20, GPR26, GPR45, GPR55, GPR62, GPR63, GPR87, GPRC5B, GREM1, GRIN2C, GRM3, GRM4, HCN4, HM13, HPSE2, HRH3, HSD17B6, HTR3B
- IL15RA, IL1RAPL1, ITM2C, KCNAB1, KCNB1, KCND1, KCND2, KCNK1, KCNK10, KCNK2, KCNMB4, KCNQ5, KCTD17, LHX5, LINGO1, LPAR5, LRRTM1, MCHR2, MIR9-1HG, MLC1, NDFIP1, NGB, NMUR2, NPBWR2, NR2E1, NRCAM, NTNG1, NTRK2, OXGR1, PATE2, PCDH11X, PCDH11Y, PDE10A, PORCN, PRICKLE1, PRSS33, QRFPR, RNF11, RWDD3, RYR3, SCGN, SESTD1, SHANK1, SLC17A6, SLC17A8, SLC29A1, SLC7A3, SNTG1, SNTG2, SORL1
- SRR, SYT4, TAAR2, TAAR3P, TAAR5, TDP1, TTLL7, WNT2, WNT2B, ZACN, ZNF423